Organism: Escherichia coli (strain K12 / DH10B)

Sub-pathway: CDP-diacylglycerol from sn-glycerol 3-phosphate
Step 1 of 3: Glycerol-3-phosphate acyltransferase, gene plsB (ECDH10B_4230), UniProt B1XC40, EC 2.3.1.15
  sn-glycerol 3-phosphate + an acyl-CoA = a 1-acyl-sn-glycero-3-phosphate + CoA [RHEA:15325]
  Location: Cell inner membrane; Peripheral membrane protein; Cytoplasmic side
  Evidence for the pathway: by sequence model

Pathway: CDP-diacylglycerol biosynthesis (phospholipid metabolism) in Escherichia coli (strain K12 / DH10B).
